MNXR167665: reaction in the MetaNetX namespace

Reaction: (3R)-hydroxy-(14Z,17Z,20Z,23Z,26Z,29Z)-dotriacontahexaenoyl-CoA (MNXM145996) + NADP(+) (MNXM5) = 3-oxo-(14Z,17Z,20Z,23Z,26Z,29Z)-dotriacontahexaenoyl-CoA (MNXM146090) + H(+) (MNXM1) + NADPH (MNXM738702)
Mass and charge balanced.
Compounds:
- (3R)-hydroxy-(14Z,17Z,20Z,23Z,26Z,29Z)-dotriacontahexaenoyl-CoA (MNXM145996; chebi:76502), C53H82N7O18P3S, charge -4, SMILES CC/C=C\C/C=C\C/C=C\C/C=C\C/C=C\C/C=C\CCCCCCCCCC[C@@H](O)CC(=O)SCCNC(=O)CCNC(=O)[C@H](O)C(C)(C)COP(=O)([O-])OP(=O)([O-])OC[C@H]1O[C@@H](N2C=NC3=C2N=CN=C3N)[C@H](O)[C@@H]1OP(=O)([O-])[O-]
- NADP(+) (MNXM5; chebi:58349), C21H25N7O17P3, charge -3, SMILES NC(=O)C1=CC=C[N+]([C@@H]2O[C@H](COP(=O)([O-])OP(=O)([O-])OC[C@H]3O[C@@H](N4C=NC5=C4N=CN=C5N)[C@H](OP(=O)([O-])[O-])[C@@H]3O)[C@@H](O)[C@H]2O)=C1
- 3-oxo-(14Z,17Z,20Z,23Z,26Z,29Z)-dotriacontahexaenoyl-CoA (MNXM146090; chebi:74316), C53H80N7O18P3S, charge -4, SMILES CC/C=C\C/C=C\C/C=C\C/C=C\C/C=C\C/C=C\CCCCCCCCCCC(=O)CC(=O)SCCNC(=O)CCNC(=O)[C@H](O)C(C)(C)COP(=O)([O-])OP(=O)([O-])OC[C@H]1O[C@@H](N2C=NC3=C2N=CN=C3N)[C@H](O)[C@@H]1OP(=O)([O-])[O-]
- H(+) (MNXM1; mnx:PROTON), H, charge 1, SMILES [H+]
- NADPH (MNXM738702; chebi:57783), C21H26N7O17P3, charge -4, SMILES NC(=O)C1=CN([C@@H]2O[C@H](COP(=O)([O-])OP(=O)([O-])OC[C@H]3O[C@@H](N4C=NC5=C4N=CN=C5N)[C@H](OP(=O)([O-])[O-])[C@@H]3O)[C@@H](O)[C@H]2O)C=CC1

The same reaction in each source database:
- Rhea 39611: 3-oxo-(14Z,17Z,20Z,23Z,26Z,29Z)-dotriacontahexaenoyl-CoA + NADPH + H(+) = (3R)-hydroxy-(14Z,17Z,20Z,23Z,26Z,29Z)-dotriacontahexaenoyl-CoA + NADP(+)
